MNXR149173: reaction in the MetaNetX namespace

Reaction: 2 (R)-N-methylcoclaurine + a reduced flavin + O2 = an oxidized flavin + guattegaumerine + 2 H2O
Not balanced or not checked.
EC numbers: 1.14.19

The same reaction in each source database:
- MetaCyc RXN-8702: 2 (R)-N-methylcoclaurine + dioxygen + a reduced [NADPH-hemoprotein reductase] => guattegaumerine + 2 H2O + an oxidized [NADPH-hemoprotein reductase]
